Reaction: (8Z,11Z,14Z)-eicosatrienoate [side 1] + H(+) [side 2] + ADP [side 2] + phosphate [side 2] = (8Z,11Z,14Z)-eicosatrienoate [side 2] + ATP [side 2] + H2O [side 2]
Mass and charge balanced. Transport between compartments.
Compounds:
- (8Z,11Z,14Z)-eicosatrienoate (MNXM1370278; chebi:71589), C20H33O2, charge -1, SMILES CCCCC/C=C\C/C=C\C/C=C\CCCCCCC(=O)[O-]
- H(+) (MNXM1; mnx:PROTON), H, charge 1, SMILES [H+]
- ADP (MNXM40333; chebi:456216), C10H12N5O10P2, charge -3, SMILES NC1=NC=NC2=C1N=CN2[C@@H]1O[C@H](COP(=O)([O-])OP(=O)([O-])[O-])[C@@H](O)[C@H]1O
- phosphate (MNXM9; chebi:43474), HO4P, charge -2, SMILES [H]OP(=O)([O-])[O-]
- ATP (MNXM3; chebi:30616), C10H12N5O13P3, charge -4, SMILES NC1=NC=NC2=C1N=CN2[C@@H]1O[C@H](COP(=O)([O-])OP(=O)([O-])OP(=O)([O-])[O-])[C@@H](O)[C@H]1O
- H2O (WATER; mnx:WATER), H2O, charge 0, SMILES [H]O[H]

The same reaction in each source database:
- BiGG: ADP C10H12N5O10P2 [cytosol] + H+ [cytosol] + Phosphate [cytosol] + Dihomo-gamma-linolenic acid (n-6) [extracellular] = ATP C10H12N5O13P3 [cytosol] + H2O H2O [cytosol] + Dihomo-gamma-linolenic acid (n-6) [cytosol]
- VMH: Water [cytosol] + ATP [cytosol] + (8Z,11Z,14Z)-eicosatrienoic acid [cytosol] => h [cytosol] + ADP [cytosol] + hydrogenphosphate [cytosol] + (8Z,11Z,14Z)-eicosatrienoic acid [extracellular]
- VMH: Water [cytosol] + ATP [cytosol] + dihomo-gamma-linolenic acid (n-6) [cytosol] => h [cytosol] + ADP [cytosol] + hydrogenphosphate [cytosol] + dihomo-gamma-linolenic acid (n-6) [extracellular]

Names: ATP-binding Cassette (ABC)
EC numbers: 3.A.1.211.1
Source identifiers: BiGG r1525, VMH CE2516t, VMH r1525
MetaNetX MNXR105496
